Pathway: L-cysteine biosynthesis
Organism: Staphylococcus epidermidis (strain ATCC 12228 / FDA PCI 1200)

Class: Amino-acid biosynthesis

Sub-pathway: L-cysteine from L-serine
Step 1 of 2: Serine acetyltransferase, gene cysE (SE_0291), UniProt Q8CTU2, EC 2.3.1.30
  L-serine + acetyl-CoA = O-acetyl-L-serine + CoA [RHEA:24560]
  Location: Cytoplasm
Step 2 of 2: Cysteine synthase, gene cysK (SE_2270), UniProt Q8CMT6, EC 2.5.1.47
  O-acetyl-L-serine + hydrogen sulfide = L-cysteine + acetate [RHEA:14829]
  Cofactors: pyridoxal 5'-phosphate
